TSEN54: pathway-derived functional interactions
Reactome functional interaction network. Organism: Homo sapiens.

- TSEN54 is functionally linked, without direction, to [same complex] CLP1, CPSF1, CPSF4, CSTF2, TSEN15, TSEN2, TSEN34.